One subsystem of Sco-GEM, a genome-scale metabolic model of Streptomyces coelicolor A3(2): 1 reaction and 2 genes.
The model file names no subsystems; reactions are grouped by the subsystem or pathway that their identifiers have in BiGG, VMH, KEGG or MetaCyc, so a group may be only a fragment of its pathway.

reaction | equation | compartment | EC | gene rule | PMID
3-Mercaptopyruvate:cyanide sulfurtransferase | H+ + Mercaptopyruvate + Sulfite <-> Pyruvate + Thiosulfate | cytoplasm | 2.8.1.2 | SCO4164 or SCO5854 | -

Genes: SCO4164, SCO5854

Subsystem: Cysteine and methionine metabolism